MNXR123386: reaction in the MetaNetX namespace

Reaction: a 2-acyl-sn-glycero-3-phosphoethanolamine (MNXM101606) + sn-glycero-3-phospho-(1'-rac-glycerol) (MNXM1106891) = lysophosphatidylglycerol (MNXM12150) + sn-glycero-3-phosphoethanolamine (MNXM734941)
Not balanced or not checked.
Compounds:
- a 2-acyl-sn-glycero-3-phosphoethanolamine (MNXM101606; chebi:65213), C6H13NO7P*, charge 0, SMILES [*]C(=O)O[C@H](CO)COP(=O)([O-])OCC[NH3+]
- sn-glycero-3-phospho-(1'-rac-glycerol) (MNXM1106891; chebi:84515), C6H14O8P, charge -1, SMILES O=P([O-])(OCC(O)CO)OC[C@H](O)CO
- lysophosphatidylglycerol (MNXM12150; chebi:90454), C6H13O8P*2, charge 0, SMILES [*]OC[C@H](COP(=O)(O)OCC(O)CO)O[*]
- sn-glycero-3-phosphoethanolamine (MNXM734941; chebi:143890), C5H14NO6P, charge 0, SMILES [NH3+]CCOP(=O)([O-])OC[C@H](O)CO

The same reaction in each source database:
- MetaCyc RXN0-7122: a 1-lysophosphatidylethanolamine + glycerophosphoglycerol => sn-glycero-3-phosphoethanolamine + a lysophosphatidylglycerol
